Compound: MCPA
KEGG compound C18528
Also called: (2-Methyl-4-chlorophenoxy)acetic acid

Properties
- Formula: C9H9ClO3
- Exact mass: 200.0240
- Mol weight: 200.62

Classification
- Pesticides > Pesticides > Herbicides > Phenoxy herbicides

Cross-references
- CAS: 94-74-6
- PubChem: 124489202
- ChEBI: 50099
